Organism: Homo sapiens

Regulation collected from pathway and interaction resources:
Binding partners, no direction known: AIMP2 [HINT, HuRI, IntAct; PMID 26871637, 25416956, 32296183]; BLZF1 [HINT, IntAct; PMID 26871637, 25416956]; CDCA7L [HINT, HuRI, IntAct; PMID 26871637, 32296183]; CDR2 [HINT, HuRI, IntAct; PMID 26871637, 32296183]; CEP70 [HINT, HuRI, IntAct; PMID 26871637, 25416956, 31515488, 32296183]; CTNNA1 [SPIKE; PMID 20936779]; DHX15 [HINT, HuRI, IntAct; PMID 19644445, 26871637, 28878014, 25416956, 32296183]; GOLGA2 [HINT, IntAct; PMID 26871637, 25416956, 32296183]; KIAA1328 [HuRI, IntAct; PMID 32296183]; KIFC3 [HINT, HuRI, IntAct; PMID 26871637, 21516116, 25416956, 32296183]; KRT40 [HINT, IntAct; PMID 26871637, 25416956]; LZTS2 [HINT, HuRI, IntAct; PMID 26871637, 25416956, 32296183]; MID2 [HINT, HuRI, IntAct; PMID 26871637, 25416956, 32296183]; MIPOL1 [HINT, IntAct; PMID 26871637, 25416956]; SSX2IP [HINT, IntAct; PMID 26871637, 21516116, 25416956]; TFIP11 [HINT, HuRI, IntAct; PMID 26871637, 25416956, 31515488, 32296183]; TLE5 [HINT, HuRI, InnateDB, IntAct; PMID 26871637, 25416956, 31515488, 32296183]; TP53BP2 [HINT, HuRI; PMID 26871637]; TRIM27 [HINT, HuRI, IntAct; PMID 26871637, 25416956, 31515488, 32296183]

Intercellular roles and location: intracellular, transmembrane

Target: ZGPAT
Identifier: Q8N5A5
Protein name: Zinc finger CCCH-type with G patch domain-containing protein